# Histidine metabolism (pae00340)

Organism: Pseudomonas aeruginosa PAO1
Source: PAMDB

## Proteins
1-(5-phosphoribosyl)-5-[(5-phosphoribosylamino)methylideneamino] imidazole-4-carboxamide isomerase (hisA, PA5141); ATP phosphoribosyltransferase (hisG, PA4449); Histidine biosynthesis bifunctional protein hisB (hisB, PA5143); Histidine biosynthesis bifunctional protein hisIE (hisI, PA5066); Histidinol dehydrogenase (hisD, PA4448)

## Metabolites
AICAR; Adenosine triphosphate; D-Erythro-imidazole-glycerol-phosphate; Histidinol phosphate; Hydrogen ion; Imidazole acetol-phosphate; L-Aspartic acid; L-Glutamate; L-Histidine; L-Histidinol; NAD; NADH; Oxoglutaric acid; Phosphate; Phosphoribosyl pyrophosphate; Phosphoribosyl-AMP; Phosphoribosyl-ATP; PhosphoribosylformiminoAICAR-phosphate; Phosphoribulosylformimino-AICAR-P; Pyrophosphate; Water; alpha-Ketoglutarate